Class: enzyme

Ligands:
(R)-CR8 (inhibitor, inhibition, non-selective; pIC50 7.4; human; PMID 18574471)
(S)-CR8 (inhibitor, inhibition, non-selective; pIC50 7.2; human; PMID 18574471)
1-azakenpaullone (inhibitor, inhibition; pIC50 5.7; human; PMID 14698171)
7-hydroxystaurosporine (inhibitor, inhibition; pIC50 7.3; human; PMID 15486189)
AT-7519 (inhibitor, inhibition; pIC50 6.7; human; PMID 19174555)
AZD5438 (inhibitor, inhibition; pIC50 7.8; human; PMID 19509270)
BMS-265246 (inhibitor, inhibition, selective; pIC50 8.2; human; PMID 21216932)
BMS-387032 (inhibitor, inhibition; pKi 6.3; human; PMID 23252711)
BS-194 (inhibitor, inhibition; pIC50 7.5; human; PMID 21080703)
CDK inhibitor 4.35 (inhibitor, inhibition; pKi 7.1; human; PMID 30943029)
CGP74514A (inhibitor, inhibition; pIC50 7.6; human; PMID 9990463)
CGP74514A (inhibitor, inhibition, non-selective; pIC50 6.8; human; PMID 30234987)
[this target] inhibitor (inhibitor, inhibition; pIC50 5.2; human; PMID 18077363)
[this target]/2 inhibitor III (inhibitor, inhibition; pIC50 9.2; human; PMID 15974571)
[this target]/5 inhibitor (inhibitor, inhibition; pIC50 6.2; human; PMID 18077363)
Cdk2 inhibitor III (inhibitor, inhibition; pIC50 5.4; human; PMID 18077363)
Cdk2 inhibitor IV (inhibitor, inhibition; pIC50 5.2; human; PMID 16170024)
Cdk4 inhibitor (inhibitor, inhibition; pIC50 5.7; human; PMID 12747775)
GSK-3 inhibitor IX (inhibitor, inhibition; pIC50 6.5; human; PMID 14761195, 14700633)
INCB127443 (inhibitor, inhibition; pIC50 6.5; human)
JNJ-7706621 (inhibitor, inhibition; pIC50 8.2; human; PMID 15974571)
QR-6401 (inhibitor, inhibition; pIC50 7.7; human; PMID 36923916)
R547 (inhibitor, inhibition; pKi 8.7; human; PMID 17121911)
RGB-286638 (inhibitor, inhibition; pIC50 8.7; human; PMID 23807770)
RO3306 (inhibitor, inhibition; pIC50 7.3; human; PMID 30234987)
SU9516 (inhibitor, inhibition; pIC50 6.8; human; PMID 30234987)
SU9516 (inhibitor, inhibition; pIC50 7.4; human; PMID 11507069)
THAL-SNS-032 (inhibitor, inhibition; pIC50 6.8; human; PMID 29251720)
aloisine A (inhibitor, inhibition; pIC50 6.8; human; PMID 12519061)
alsterpaullone (inhibitor, inhibition; pIC50 7.5; human; PMID 10998059)
alsterpaullone 2-cyanoethyl (inhibitor, inhibition; pIC50 9.6; human; PMID 18077363)
aminopurvalanol A (inhibitor, inhibition; pIC50 7.5; human; PMID 18077363)
asnuciclib (inhibitor, inhibition; pKi 8.4; human; PMID 23301767)
bohemine (inhibitor, inhibition; pIC50 6.0; human; PMID 11896531)
compound 52 [PMID: 9677190] (inhibitor, inhibition; pIC50 6.5; human; PMID 9677190)
compound 5g [PMID: 36385925] (inhibitor, inhibition; pIC50 6.5; human; PMID 36385925)
compound 89S [PMID: 19115845] (inhibitor, inhibition; pIC50 7.5; human; PMID 19115845)
compound 9b [PMID: 18986805] (inhibitor, inhibition; pIC50 7.2; human; PMID 18986805)
dinaciclib (inhibitor, inhibition; pIC50 8.5; human; PMID 24007471)
kenpaullone (inhibitor, inhibition; pIC50 6.4; spiny starfish; PMID 10363974)
kinase inhibitor 2 [PMID: 30199702] (inhibitor, inhibition, non-selective; pIC50 7.2; human; PMID 30199702)
laduviglusib (inhibitor, inhibition; pIC50 5.1; human; PMID 12606497)
milciclib (inhibitor, inhibition; pIC50 5.9; human; PMID 30234987)
riviciclib (inhibitor, inhibition; pIC50 7.1; human; PMID 17363486)
roniciclib (inhibitor, inhibition; pIC50 8.1; human; PMID 23671017)
samuraciclib (inhibitor, inhibition; pIC50 5.7; human; PMID 29545334)
tanuxiciclib (inhibitor, inhibition; pIC50 9.2; human)
voruciclib (inhibitor, inhibition; pIC50 7.6; human; PMID 26606677)
zotiraciclib (inhibitor, inhibition; pIC50 8.1; human; PMID 21860433)

Target: cyclin dependent kinase 1
Family: CDK1 subfamily
Genes: human CDK1; mouse Cdk1; rat Cdk1